Curated chemical-gene interactions, Comparative Toxicogenomics Database
Organism: Danio rerio

The compound results in increased expression of mRNA:
- havcr1, pax2a (PMID 32818823)

Effects on cell and tissue processes:
- the compound affects aerobic respiration, in Embryo, Nonmammalian, Mitochondria (PMID 32818823)

Compound: Water Pollutants (MeSH D014873)
